SEC61A1: innate immunity interactions
Curated in InnateDB. Organism: Homo sapiens.

ADRB2 physically associates with SEC61A1 (physical association). coimmunoprecipitation, epithelial cell, embryonic kidney cell line, PMID 23798571